Reaction: 4-methoxyglucobrassicin (MNXM1104978) + H2O (WATER) = 4-methoxy-3-indolylmethyl glucosinolate aglycone (MNXM1363461) + beta-D-glucose (MNXM1364060) + H(+) (MNXM1)
Mass and charge balanced.
Compounds:
- 4-methoxyglucobrassicin (MNXM1104978; metacycM:4-METHOXY-3-INDOLYLMETHYL-GLUCOSINOLATE), C17H21N2O10S2, charge -1, SMILES COC1=CC=CC2=C1C(C/C(=N/OS(=O)(=O)[O-])S[C@@H]1O[C@H](CO)[C@@H](O)[C@H](O)[C@H]1O)=CN2
- H2O (WATER; mnx:WATER), H2O, charge 0, SMILES [H]O[H]
- 4-methoxy-3-indolylmethyl glucosinolate aglycone (MNXM1363461; seedM:cpd26652), C11H10N2O5S2, charge -2, SMILES COC1=CC=CC2=C1C(CC(=S)[N-]OS(=O)(=O)[O-])=CN2
- beta-D-glucose (MNXM1364060; chebi:15903), C6H12O6, charge 0, SMILES OC[C@H]1O[C@@H](O)[C@H](O)[C@@H](O)[C@@H]1O
- H(+) (MNXM1; mnx:PROTON), H, charge 1, SMILES [H+]

The same reaction in each source database:
- ModelSEED: H2O + 4-Methoxyglucobrassicin = H+ + beta-D-Glucose + 4-methoxy-3-indolylmethyl glucosinolate aglycone

Names: RXNQT-4359.c

Source identifiers: ModelSEED rxn27083
MetaNetX MNXR177976
